Relations of Homo sapiens PHKA2 in Comparative Toxicogenomics Database, through Pathway Commons
This database curates links between chemicals and genes. Its gene-to-gene pairs are inferred by rule, often only because both genes are linked to the same chemical, so the cited papers may not show a direct effect.

PHKA2 has its expression controlled by PPARA [PMID 19710929]; PPARG [PMID 16197558].
PHKA2 is affected by Aflatoxin B2 alpha [PMID 30157460]; N(alpha)-methyl-L-tryptophan [PMID 31054353]; acrylamide [PMID 32763439]; aflatoxin B1 [PMID 27153756]; aristolochic acid A [PMID 33212167]; beauvericin [PMID 32407736]; benzo[a]pyrene [PMID 27901495]; bisphenol A [PMID 30903817]; butanal [PMID 26079696]; cadmium atom [PMID 35301059]; caffeine [PMID 35688186]; carbamazepine [PMID 25979313]; ciglitazone [PMID 16197558]; copper(II) sulfate [PMID 19549813]; coumarin [PMID 35688186]; crocidolite asbestos [PMID 29523930]; cyclosporin A [PMID 20106945]; diazinon [PMID 22964155]; dibutyl phthalate [PMID 30218697]; doxorubicin [PMID 29803840]; enniatin [PMID 32407736]; ivermectin [PMID 32959892]; niclosamide [PMID 36318118]; paracetamol [PMID 21420995, 29067470]; perfluorooctane-1-sulfonic acid [PMID 21723365].
PHKA2 is affected by perfluorooctanoic acid [PMID 21723365]; phenobarbital [PMID 19159669]; phorbol 13-acetate 12-myristate [PMID 30218697]; pirinixic acid [PMID 19710929]; quercetin [PMID 21632981]; valproic acid [PMID 25064622, 25979313].